Organism: Mus musculus
Source: CORUM
Purification: coimmunoprecipitation
Reference: PMID 15550249

Subunits (2):
- Rtp1 (receptor transporter protein 1): Receptor-transporting protein 1
- Or5ak22 (olfactory receptor family 5 subfamily AK member 22): Olfactory receptor

Complex: Olfr992-Rtp1 complex
These protein are associated with OR proteins and enhance the OR responses to odorants.
Functions: receptor regulator activity
